Indazoles
Homo sapiens, Comparative Toxicogenomics Database, MeSH D007191

Interactions in context:
- Indazoles analog binds to and results in increased activity of CNR1 protein (PMID 29963207)
- Indazoles analog inhibits the reaction [3-(2-hydroxy-4-(1,1-dimethylheptyl)phenyl)-4-(3-hydroxypropyl)cyclohexanol binds to and results in increased activity of CNR1 protein] (PMID 27429655)
- Indazoles analog inhibits the reaction [[3-(2-hydroxy-4-(1,1-dimethylheptyl)phenyl)-4-(3-hydroxypropyl)cyclohexanol binds to and results in increased activity of CNR1 protein] inhibits the reaction [Colforsin results in increased chemical synthesis of Cyclic AMP]] (PMID 27429655)
- Indazoles analog binds to and results in increased activity of CNR2 protein (PMID 29963207)
- Indazoles analog inhibits the reaction [3-(2-hydroxy-4-(1,1-dimethylheptyl)phenyl)-4-(3-hydroxypropyl)cyclohexanol binds to and results in increased activity of CNR2 protein] (PMID 27429655)
- Indazoles analog inhibits the reaction [[3-(2-hydroxy-4-(1,1-dimethylheptyl)phenyl)-4-(3-hydroxypropyl)cyclohexanol binds to and results in increased activity of CNR2 protein] inhibits the reaction [Colforsin results in increased chemical synthesis of Cyclic AMP]] (PMID 27429655)
